MNXR131395: reaction in the MetaNetX namespace

Reaction: D-Tryptophan methylester (MNXM164718) + AMP (MNXM728294) = 2(R)-[Adenosyl-5'-(phosphorylamino)]-3-(3-indolyl)propionic acid methyl ester (MNXM165580) + H2O (WATER)
Not balanced or not checked.
EC numbers: 3

The same reaction in each source database:
- SABIO-RK 12590: H2O + 2(R)-[Adenosyl-5'-(phosphorylamino)]-3-(3-indolyl)propionic acid methyl ester = AMP + D-Tryptophan methylester
